MNXR130189: NADH peroxidase

Reaction: beta-3-Acetyl-deamino-NAD + 2 H2O = beta-3-Acetyl-deamino-NADH + H2O2
Not balanced or not checked.
EC numbers: 1.11.1.1 (NADH peroxidase)

The same reaction in each source database:
- SABIO-RK 10969: H+ + H2O2 + beta-3-Acetyl-deamino-NADH = 2 H2O + beta-3-Acetyl-deamino-NAD+
